Data on one enzyme class from the literature (BRENDA)
Reaction: L-Tryptophanamide + H2O = L-tryptophan + NH3

Natural substrates and products:
- L-tryptophanamide + H2O -> L-tryptophan + NH3; Cutaneotrichosporon cutaneum [Iwayama 1983]

Substrates and products:
- high affinity towards peptides having a L-Trp residue at the N-terminal moiety; Cutaneotrichosporon cutaneum [Adachi 2004]
- glycine-beta-naphthylamide + H2O -> glycine + 2-naphthylamine; Arabidopsis sp. [Murphy 1999]
- L-alaninamide + H2O -> L-alanine + NH3 (14% of the activity with L-tryptophanamide); Cutaneotrichosporon cutaneum [Iwayama 1983]
- L-alaninamide + H2O -> L-alanine + NH3 (hydrolyzed 14% as rapidly as L-tryptophanamide); Cutaneotrichosporon cutaneum [Adachi 2004]
- L-asparagine + H2O -> L-aspartate + NH3 (22% of the activity with L-tryptophanamide); Cutaneotrichosporon cutaneum [Iwayama 1983]
- L-asparagine + H2O -> L-aspartate + NH3 (hydrolyzed 22% as rapidly as L-tryptophanamide); Cutaneotrichosporon cutaneum [Adachi 2004]
- L-citrullin + H2O -> ? (22% of the activity with L-tryptophanamide); Cutaneotrichosporon cutaneum [Iwayama 1983]
- L-citrulline + H2O -> ? (hydrolyzed 22% as rapidly as L-tryptophanamide); Cutaneotrichosporon cutaneum [Adachi 2004]
- L-glutamine + H2O -> L-glutamate + NH3 (18% of the activity with L-tryptophanamide); Cutaneotrichosporon cutaneum [Iwayama 1983]
- L-glutamine + H2O -> L-glutamate + NH3 (hydrolyzed 18% as rapidly as L-tryptophanamide); Cutaneotrichosporon cutaneum [Adachi 2004]
- L-leucinamide + H2O -> L-leucine + NH3 (26% of the activity with L-tryptophanamide); Cutaneotrichosporon cutaneum [Iwayama 1983]
- L-leucinamide + H2O -> L-leucine + NH3 (hydrolyzed 26% as rapidly as L-tryptophanamide); Cutaneotrichosporon cutaneum [Adachi 2004]
- L-methioninamide + H2O -> L-methionine + NH3 (14% of the activity with L-tryptophanamide); Cutaneotrichosporon cutaneum [Iwayama 1983]
- L-methioninamide + H2O -> L-methionine + NH3 (hydrolyzed 14% as rapidly as L-tryptophanamide); Cutaneotrichosporon cutaneum [Adachi 2004]
- L-phenylalaninamide + H2O -> L-phenylalanine + NH3 (47% of the activity with L-tryptophanamide); Cutaneotrichosporon cutaneum [Iwayama 1983]
- L-phenylalaninamide + H2O -> L-phenylalanine + NH3 (hydrolyzed 47% as rapidly as L-tryptophanamide); Cutaneotrichosporon cutaneum [Adachi 2004]
- L-proline-beta-naphthylamide + H2O -> L-proline + 2-naphthylamine; Arabidopsis sp. [Murphy 1999]
- L-serinamide + H2O -> L-serine + NH3 (7% of the activity with L-tryptophanamide); Cutaneotrichosporon cutaneum [Iwayama 1983]
- L-serinamide + H2O -> L-serine + NH3 (hydrolyzed 7% as rapidly as L-tryptophanamide); Cutaneotrichosporon cutaneum [Adachi 2004]
- L-tryptophan-beta-naphthylamide + H2O -> L-tryptophan + 2-naphthylamine; Arabidopsis sp. [Murphy 1999]
- L-tryptophanamide + H2O -> L-tryptophan + NH3; Cutaneotrichosporon cutaneum [Adachi 2004]
- L-tyrosinamide + H2O -> L-tyrosine + NH3 (22% of the activity with L-tryptophanamide); Cutaneotrichosporon cutaneum [Iwayama 1983]
- L-tyrosinamide + H2O -> L-tyrosine + NH3 (hydrolyzed 22% as rapidly as L-tryptophanamide); Cutaneotrichosporon cutaneum [Adachi 2004]
- L-tyrosine-beta-naphthylamide + H2O -> L-Tyr + 2-naphthylamine; Arabidopsis sp. [Murphy 1999]
- L-valinamide + H2O -> L-valine + NH3 (15% of the activity with L-tryptophanamide); Cutaneotrichosporon cutaneum [Iwayama 1983]
- L-valinamide + H2O -> L-valine + NH3 (hydrolyzed 15% as rapidly as L-tryptophanamide); Cutaneotrichosporon cutaneum [Adachi 2004]

Metals and ions:
- Co2+ (25% of the activation with Mn2+); Cutaneotrichosporon cutaneum [Adachi 2004]
- Co2+ (some activation); Cutaneotrichosporon cutaneum [Iwayama 1983]
- Mn2+ (2.5 mM required for full activity); Cutaneotrichosporon cutaneum [Adachi 2004]
- Mn2+ (required for activity); Cutaneotrichosporon cutaneum [Iwayama 1983]

Inhibitors (-):
- no inhibition by high levels of the product L-tryptophan; Cutaneotrichosporon cutaneum [Adachi 2004]
- 1,10-phenanthroline (weak); Cutaneotrichosporon cutaneum [Iwayama 1983]
- 2,2'-dipyridyl; Cutaneotrichosporon cutaneum [Iwayama 1983, Adachi 2004]
- EDTA; Arabidopsis sp. [Murphy 1999]
- monoiodoacetate (weak); Cutaneotrichosporon cutaneum [Iwayama 1983]
- NEM; Cutaneotrichosporon cutaneum [Iwayama 1983, Adachi 2004]
- PCMB (weak); Cutaneotrichosporon cutaneum [Iwayama 1983]
- PMSF (weak); Cutaneotrichosporon cutaneum [Iwayama 1983]

KM:
- 5.6 mM for L-Tryptophanamide; Cutaneotrichosporon cutaneum [Iwayama 1983]

Specific activity:
- 1110 µmol/min/mg; Cutaneotrichosporon cutaneum [Iwayama 1983]
- 17600 µmol/min/mg; Arabidopsis sp. [Murphy 1999]

Localisation:
- cytosol; Cutaneotrichosporon cutaneum [Iwayama 1983, Adachi 2004]
- plasma membrane; Arabidopsis sp. [Murphy 1999]

Source tissue:
- root (hypocotyl transition zone); Arabidopsis sp. [Murphy 1999]

Subunits:
- tetramer (4 * 68000, SDS-PAGE); Cutaneotrichosporon cutaneum [Iwayama 1983, Adachi 2004]

Molecular weight:
- 270000 Da (gel filtration); Cutaneotrichosporon cutaneum [Iwayama 1983, Adachi 2004]
- 68000 Da (4 * 68000, SDS-PAGE); Cutaneotrichosporon cutaneum [Iwayama 1983, Adachi 2004]

pH optimum:
- 9-9.5; Cutaneotrichosporon cutaneum [Adachi 2004]
- 9-9.5 (crystalline enzyme); Cutaneotrichosporon cutaneum [Iwayama 1983]

Temperature optimum:
- 40-45 °C; Cutaneotrichosporon cutaneum [Adachi 2004]
- 40-45 °C (crystalline enzyme); Cutaneotrichosporon cutaneum [Iwayama 1983]
- 6.9 °C; Arabidopsis sp. [Murphy 1999]

Temperature range:
- 35-60 °C (crystalline enzyme, 35°C: about 75% of activity maximum, 60°C: about 35% of activity maximum); Cutaneotrichosporon cutaneum [Iwayama 1983]

pI:
- 4.7 (isoelectrofocusing); Cutaneotrichosporon cutaneum [Adachi 2004]

pH stability:
- 7.5-8.5 (crystalline enzyme, pH 7.5, 20 h, room temperature); Cutaneotrichosporon cutaneum [Iwayama 1983]
- 7.5-8.5 (room temperature, 20 h, no appreciable loss of activity); Cutaneotrichosporon cutaneum [Adachi 2004]

Thermal stability:
- 55 °C (10 min, stable); Cutaneotrichosporon cutaneum [Adachi 2004]
- 55 °C (crystalline enzyme, 10 min, stable); Cutaneotrichosporon cutaneum [Iwayama 1983]
- 60 °C (crystalline enzyme, rapid inactivation); Cutaneotrichosporon cutaneum [Iwayama 1983]
- 60 °C (rapid inactivation); Cutaneotrichosporon cutaneum [Adachi 2004]

Application:
- synthesis (enzymatic method of L-tryptophan production. The enzyme is useful for the manufacturing process because it is not inhibited by high levels of product); Cutaneotrichosporon cutaneum [Adachi 2004]

Enzyme: EC 3.5.1.57: tryptophanamidase.
Class: Hydrolases > Acting on carbon-nitrogen bonds, other than peptide bonds > In linear amides
Synonyms: tryptophan aminopeptidase, L-tryptophan aminopeptidase, aminopeptidase, tryptophan
Protein:
- Cutaneotrichosporon cutaneum, Arabidopsis sp. [Iwayama 1983, Murphy 1999]
- IFO 0173; Cutaneotrichosporon cutaneum [Adachi 2004]

References:
[Iwayama 1983] Iwayama, A.; Kimura, T.; Adachi, O.; Ameyama, M. Crystallization and characterization of a novel aminopeptidase from Trichosporon cutaneum (1983), Agric. Biol. Chem., 47, 2483-2493.
[Murphy 1999] Murphy, A.; Taiz, L. Localization and characterization of soluble and plasma membrane aminopeptidase activities in Arabidopsis seedlings (1999), Plant Physiol. Biochem., 37, 431-443.
[Adachi 2004] Adachi, O. Tryptophanyl aminopeptidase (2004), Handbook of proteolytic enzymes (Barrett, A. J. , Rawlings, N. D. , Woessner, J. F. , eds. ) Academic Press, 1, 1014-1015.